MNXR152597: 2-methylcitrate transport via diffusion

Reaction: 2-methylcitrate [side 1] = 2-methylcitrate [side 2]
Mass and charge balanced. Transport between compartments.
Compounds:
- 2-methylcitrate (MNXM741276; chebi:15598), C7H7O7, charge -3, SMILES CC(C(=O)[O-])C(O)(CC(=O)[O-])C(=O)[O-]

The same reaction in each source database:
- BiGG 2MCITt (2-methylcitrate transport via diffusion): 2-Methylcitrate [extracellular] = 2-Methylcitrate [cytosol]
- BiGG 2MCITtm: 2-Methylcitrate [mitochondrion] = 2-Methylcitrate [cytosol]
- BiGG EX_2mcit_e (2-Methylcitrate exchange): 2-Methylcitrate [model boundary] = 2-Methylcitrate [extracellular]
